Down syndrome
Homo sapiens, PhosphoSitePlus disease-associated sites

Proteins with increased modification (2):
- CRYAB (crystallin alpha B): S59-p increased (in the brain tissues isolated from children and young adults); S45-p increased (in the brain tissues isolated from children and young adults); PMID 19272359
- TP53 (tumor protein p53): S15-p increased; PMID 20696760
